MNXR201388: reaction in the MetaNetX namespace

Reaction: o-quinone methide + (S)-5-carboxymethyl-tetronate = penilactone D + H(+)
Mass and charge balanced.
Compounds:
- o-quinone methide (MNXM1376294; chebi:188927), C10H10O3, charge 0, SMILES C=C1C(=O)C(C)=CC(C(C)=O)=C1O
- (S)-5-carboxymethyl-tetronate (MNXM1376298; chebi:188932), C6H5O5, charge -1, SMILES O=C([O-])C[C@@H]1OC(=O)C=C1O
- penilactone D (MNXM1376299; chebi:188934), C16H14O8, charge -2, SMILES CC(=O)C1=CC(C)=C(O)C(CC2=C([O-])[C@H](CC(=O)[O-])OC2=O)=C1O
- H(+) (MNXM1; mnx:PROTON), H, charge 1, SMILES [H+]

The same reaction in each source database:
- Rhea 70107: (S)-5-carboxymethyl-tetronate + o-quinone methide = penilactone D + H(+)
